TUBGCP6 (tubulin, gamma complex associated protein 6)
Signalling relations curated in SPIKE. Organism: Homo sapiens.

- Member of: Tubulin gamma (family)